# Putative type II secretion system protein K (putative protein secretion protein for export K, gspK, UniProt P45762)

Organism: Escherichia coli K-12

## Function
Involved in a type II secretion system (T2SS, formerly general secretion pathway, GSP) for the export of proteins.

## Reactions it takes part in
Putative type II secretion system protein K => Putative type II secretion system protein K